sirt7 (ZFIN:ZDB-GENE-050208-612)
GO-CAM causal activity model. Organism: Danio rerio.

Annotated activities:
- sirt7 acts causally upstream of or within hematopoietic progenitor cell differentiation [PMID 24240475]